1-(3-O-sulfo-beta-D-galactosyl-(1->4)-beta-D-glucosyl)-N-acylsphingosine (Homo sapiens): relations recorded in Recon X
These relations were computed from reaction records, so a cited paper may support only one of the underlying steps.

1-(3-O-sulfo-beta-D-galactosyl-(1->4)-beta-D-glucosyl)-N-acylsphingosine is produced from 3'-phosphonato-5'-adenylyl sulfate(4-) [PMID 1330860]; beta-D-galactosyl-(1->4)-beta-D-glucosyl-(1<->1)-N-acylsphingosine [PMID 1330860].